Fatty acid biosynthesis in Shewanella piezotolerans (strain WP3 / JCM 13877)

Class: Lipid metabolism

Member: 3-hydroxydecanoyl-[acyl-carrier-protein] dehydratase, gene fabA (swp_2802), UniProt B8CPF2, EC 4.2.1.59, 5.3.3.14
  a (3R)-hydroxyacyl-[ACP] = a (2E)-enoyl-[ACP] + H2O [RHEA:13097]
  (3R)-hydroxydecanoyl-[ACP] = (2E)-decenoyl-[ACP] + H2O [RHEA:41860]
  (2E)-decenoyl-[ACP] = (3Z)-decenoyl-[ACP] [RHEA:23568]
  Location: Cytoplasm
  Function: Necessary for the introduction of cis unsaturation into fatty acids. Catalyzes the dehydration of (3R)-3-hydroxydecanoyl-ACP to E-(2)-decenoyl-ACP and then its isomerization to Z-(3)-decenoyl-ACP. Can catalyze the dehydratase reaction for beta-hydroxyacyl-ACPs with saturated chain lengths up to 16:0, being most active on intermediate chain length.
  Evidence for the pathway: by sequence model
Member: Enoyl-[acyl-carrier-protein] reductase [NADH], gene fabV (swp_3256), UniProt B8CRF2, EC 1.3.1.9
  a 2,3-saturated acyl-[ACP] + NAD(+) = a (2E)-enoyl-[ACP] + NADH + H(+) [RHEA:10240]
  Evidence for the pathway: by sequence model
